# LIMK2 (LIM domain kinase 2)

Organism: Homo sapiens
Source: Phospho.ELM

Substrates and sites (1):
- CFL1 (cofilin 1): S3 MASGVAVSDGVIK; PMID 11340065
